# References for The Auxiliary Nutrient Transporter (ANT) Family (TC 8.A.6)

Jeng, E.E., V. Bhadkamkar, N.U. Ibe, H. Gause, L. Jiang, J. Chan, R. Jian, D. Jimenez-Morales, E. Stevenson, N.J. Krogan, D.L. Swaney, M.P. Snyder, S. Mukherjee, and M.C. Bassik. (2019). Systematic Identification of Host Cell Regulators of Legionella pneumophila Pathogenesis Using a Genome-wide CRISPR Screen. Cell Host Microbe 26: 551-563.e6.
Kane, M.S., C.J. Diamonstein, N. Hauser, J.F. Deeken, J.E. Niederhuber, and T. Vilboux. (2019). Endosomal trafficking defects in patient cells with biallelic variants. Genes Dis 6: 56-67.
Kang, Y., K.S. Lehmann, J. Vanegas, H. Long, A. Jefferson, M. Freeman, and S. Clark. (2024). Structural basis of bulk lipid transfer by bridge-like lipid transfer protein LPD-3. bioRxiv.
Tokai, M., H. Kawasaki, Y. Kikuchi, and K. Ouchi. (2000). Cloning and characterization of the CSF1 gene of Saccharomyces cerevisiae, which is required for nutrient uptake at low temperature. J. Bacteriol. 182: 2865-2868.
Toulmay, A., F.B. Whittle, J. Yang, X. Bai, J. Diarra, S. Banerjee, T.P. Levine, A. Golden, and W.A. Prinz. (2022). Vps13-like proteins provide phosphatidylethanolamine for GPI anchor synthesis in the ER. J. Cell Biol. 221:.